Chromopyrrolate
KEGG compound C21125
Also called: Chromopyrrolic acid

Properties:
  Formula: C22H15N3O4
  Exact mass: 385.1063
  Mol weight: 385.37

Reactions:
  2 IPA imine <=> Chromopyrrolate (R11120)
  Chromopyrrolate + 2 Oxygen + 2 NADH + 3 H+ <=> K-252c + 2 CO2 + 3 H2O + 2 NAD+ (R11121, EC 1.13.12.-)

Pathways:
  Staurosporine biosynthesis (map00404)
  Metabolic pathways (map01100)
  Biosynthesis of secondary metabolites (map01110)

Modules:
  Staurosporine biosynthesis, tryptophan => staurosporine (M00805)

Cross-references:
  PubChem: 312642094
  ChEBI: 41625
  PDB-CCD: CRR[PDBj]
